Candida albicans interactions with epithelial cells and mucosal immunity
Candida albicans interactions with epithelial cells and mucosal immunity. Julian R. Naglik, et al. Microbes Infect. ;13(12-13):963-976. PMC3185145, F2

Oral epithelial cells are able to discriminate between the two morphological forms of C. albicans via the MAPK pathway using a biphasic response. In the first response, a colonising yeast cell is recognised by an as yet undetermined Pattern Recognition Receptor (PRR) resulting in activation of the NF-κB pathway and weak, early and transient activation of all three MAPK pathways (p38, ERK1/2 and JNK). This results in activation of p65/p50 heterodimer transcription factor activity (NF-κB) and activation of c-Jun DNA binding via the ERK1/2 and JNK pathways. What role, if any, is played by p38 at this point is unknown. Hyphal cells present at low dose also activate this first response. In the second phase, when in sufficient quantities, C. albicans hyphae are recognised by an unknown mechanism that results in continued activation of the NF-κB pathway along with further, stronger activation of the MAPK pathways – in particular p38 and ERK1/2. Activation of p38 leads to activation of the c-Fos transcription factor, which, in conjunction with the p65/p50 NF-κB heterodimers, results in upregulation of cytokine and inflammatory mediator expression. At the same time, activation of ERK1/2 signalling results in stabilisation of the MKP1 phosphatase, which targets p38 and JNK to deactivate them, hence acting as part of a negative feedback loop and preventing a potentially deleterious over-reaction of the immune system.

Possible Homo sapiens genes, matched automatically to the figure's text: MAPK9, MAPK8, MAPK3, DUSP1, MAPK1, FOS, JUN, MAPK10, NFKB2, RELB, REL, NFKB1, RELA
